Pathway: CMP-3-deoxy-D-manno-octulosonate biosynthesis
Organism: Klebsiella pneumoniae subsp. pneumoniae (strain ATCC 700721 / MGH 78578)

Class: Nucleotide-sugar biosynthesis

Sub-pathway: CMP-3-deoxy-D-manno-octulosonate from 3-deoxy-D-manno-octulosonate and CTP
Step 1 of 1: 3-deoxy-manno-octulosonate cytidylyltransferase, gene kdsB (KPN78578_09200), UniProt A6T710, EC 2.7.7.38
  3-deoxy-alpha-D-manno-oct-2-ulosonate + CTP = CMP-3-deoxy-beta-D-manno-octulosonate + diphosphate [RHEA:23448]
  Location: Cytoplasm
  Function: Activates KDO (a required 8-carbon sugar) for incorporation into bacterial lipopolysaccharide in Gram-negative bacteria.
  Evidence for the pathway: by sequence model
